mycocerosate synthase
Rhea reaction RHEA:10588

Enzyme classification: EC 2.3.1.111, mycocerosate synthase
Equation: a long-chain fatty acyl-[mycocerosate synthase] + 4 (R)-methylmalonyl-CoA + 8 NADPH + 12 H(+) = tetramethylated-mycocerosoyl-[mycocerosate synthase] + 4 CO2 + 8 NADP(+) + 4 CoA + 4 H2O
Left side:
- a long-chain fatty acyl-[mycocerosate synthase]: GENERIC:13239; reactive part O-(S-[long-chain fatty acyl]pantetheine-4'-phosphoryl)serine residue (CHEBI:133243)
- 4 x (R)-methylmalonyl-CoA [(R)-methylmalonyl-CoA(5−)]: CHEBI:57326; formula C25H35N7O19P3S, charge -5; SMILES C[C@H](C(=O)[O-])C(=O)SCCNC(=O)CCNC(=O)[C@H](O)C(C)(C)COP(=O)([O-])OP(=O)([O-])OC[C@H]1O[C@@H](n2cnc3c(N)ncnc32)[C@H](O)[C@@H]1OP(=O)([O-])[O-]
- 8 x NADPH [NADPH(4−)]: CHEBI:57783; formula C21H26N7O17P3, charge -4; SMILES NC(=O)C1=CN([C@@H]2O[C@H](COP(=O)([O-])OP(=O)([O-])OC[C@H]3O[C@@H](n4cnc5c(N)ncnc54)[C@H](OP(=O)([O-])[O-])[C@@H]3O)[C@@H](O)[C@H]2O)C=CC1
- 12 x H(+) [hydron]: CHEBI:15378; formula H, charge 1; SMILES [H+]
Right side:
- tetramethylated-mycocerosoyl-[mycocerosate synthase]: GENERIC:12642; reactive part O-(S-[2R,4R,6R,8R]-2,4,6,8-tetramethyl-very-long-chain fatty acyl-pantetheine-4'-phosphoryl)serine residue (CHEBI:132569)
- 4 x CO2 [carbon dioxide]: CHEBI:16526; formula CO2, charge 0; SMILES O=C=O
- 4 x CoA [coenzyme A(4−)]: CHEBI:57287; formula C21H32N7O16P3S, charge -4; SMILES CC(C)(COP(=O)([O-])OP(=O)([O-])OC[C@H]1O[C@@H](n2cnc3c(N)ncnc32)[C@H](O)[C@@H]1OP(=O)([O-])[O-])[C@@H](O)C(=O)NCCC(=O)NCCS
- 4 x H2O [water]: CHEBI:15377; formula H2O, charge 0; SMILES O
- 8 x NADP(+) [NADP(3−)]: CHEBI:58349; formula C21H25N7O17P3, charge -3; SMILES NC(=O)c1ccc[n+]([C@@H]2O[C@H](COP(=O)([O-])OP(=O)([O-])OC[C@H]3O[C@@H](n4cnc5c(N)ncnc54)[C@H](OP(=O)([O-])[O-])[C@@H]3O)[C@@H](O)[C@H]2O)c1
Reaction SMILES (left to right): *N[C@@H](COP(=O)([O-])OCC(C)(C)[C@@H](O)C(=O)NCCC(=O)NCCSC(*)=O)C(*)=O.C[C@H](C(=O)[O-])C(=O)SCCNC(=O)CCNC(=O)[C@H](O)C(C)(C)COP(=O)([O-])OP(=O)([O-])OC[C@H]1O[C@@H](N2C=NC3=C2N=CN=C3N)[C@H](O)[C@@H]1OP(=O)([O-])[O-].C[C@H](C(=O)[O-])C(=O)SCCNC(=O)CCNC(=O)[C@H](O)C(C)(C)COP(=O)([O-])OP(=O)([O-])OC[C@H]1O[C@@H](N2C=NC3=C2N=CN=C3N)[C@H](O)[C@@H]1OP(=O)([O-])[O-].C[C@H](C(=O)[O-])C(=O)SCCNC(=O)CCNC(=O)[C@H](O)C(C)(C)COP(=O)([O-])OP(=O)([O-])OC[C@H]1O[C@@H](N2C=NC3=C2N=CN=C3N)[C@H](O)[C@@H]1OP(=O)([O-])[O-].C[C@H](C(=O)[O-])C(=O)SCCNC(=O)CCNC(=O)[C@H](O)C(C)(C)COP(=O)([O-])OP(=O)([O-])OC[C@H]1O[C@@H](N2C=NC3=C2N=CN=C3N)[C@H](O)[C@@H]1OP(=O)([O-])[O-].NC(=O)C1=CN([C@@H]2O[C@H](COP(=O)([O-])OP(=O)([O-])OC[C@H]3O[C@@H](N4C=NC5=C4N=CN=C5N)[C@H](OP(=O)([O-])[O-])[C@@H]3O)[C@@H](O)[C@H]2O)C=CC1.NC(=O)C1=CN([C@@H]2O[C@H](COP(=O)([O-])OP(=O)([O-])OC[C@H]3O[C@@H](N4C=NC5=C4N=CN=C5N)[C@H](OP(=O)([O-])[O-])[C@@H]3O)[C@@H](O)[C@H]2O)C=CC1.NC(=O)C1=CN([C@@H]2O[C@H](COP(=O)([O-])OP(=O)([O-])OC[C@H]3O[C@@H](N4C=NC5=C4N=CN=C5N)[C@H](OP(=O)([O-])[O-])[C@@H]3O)[C@@H](O)[C@H]2O)C=CC1.NC(=O)C1=CN([C@@H]2O[C@H](COP(=O)([O-])OP(=O)([O-])OC[C@H]3O[C@@H](N4C=NC5=C4N=CN=C5N)[C@H](OP(=O)([O-])[O-])[C@@H]3O)[C@@H](O)[C@H]2O)C=CC1.NC(=O)C1=CN([C@@H]2O[C@H](COP(=O)([O-])OP(=O)([O-])OC[C@H]3O[C@@H](N4C=NC5=C4N=CN=C5N)[C@H](OP(=O)([O-])[O-])[C@@H]3O)[C@@H](O)[C@H]2O)C=CC1.NC(=O)C1=CN([C@@H]2O[C@H](COP(=O)([O-])OP(=O)([O-])OC[C@H]3O[C@@H](N4C=NC5=C4N=CN=C5N)[C@H](OP(=O)([O-])[O-])[C@@H]3O)[C@@H](O)[C@H]2O)C=CC1.NC(=O)C1=CN([C@@H]2O[C@H](COP(=O)([O-])OP(=O)([O-])OC[C@H]3O[C@@H](N4C=NC5=C4N=CN=C5N)[C@H](OP(=O)([O-])[O-])[C@@H]3O)[C@@H](O)[C@H]2O)C=CC1.NC(=O)C1=CN([C@@H]2O[C@H](COP(=O)([O-])OP(=O)([O-])OC[C@H]3O[C@@H](N4C=NC5=C4N=CN=C5N)[C@H](OP(=O)([O-])[O-])[C@@H]3O)[C@@H](O)[C@H]2O)C=CC1.[H+].[H+].[H+].[H+].[H+].[H+].[H+].[H+].[H+].[H+].[H+].[H+]>>*C[C@@H](C)C[C@@H](C)C[C@@H](C)C[C@@H](C)C(=O)SCCNC(=O)CCNC(=O)[C@H](O)C(C)(C)COP(=O)([O-])OC[C@H](N*)C(*)=O.O=C=O.O=C=O.O=C=O.O=C=O.NC(=O)C1=CC=C[N+]([C@@H]2O[C@H](COP(=O)([O-])OP(=O)([O-])OC[C@H]3O[C@@H](N4C=NC5=C4N=CN=C5N)[C@H](OP(=O)([O-])[O-])[C@@H]3O)[C@@H](O)[C@H]2O)=C1.NC(=O)C1=CC=C[N+]([C@@H]2O[C@H](COP(=O)([O-])OP(=O)([O-])OC[C@H]3O[C@@H](N4C=NC5=C4N=CN=C5N)[C@H](OP(=O)([O-])[O-])[C@@H]3O)[C@@H](O)[C@H]2O)=C1.NC(=O)C1=CC=C[N+]([C@@H]2O[C@H](COP(=O)([O-])OP(=O)([O-])OC[C@H]3O[C@@H](N4C=NC5=C4N=CN=C5N)[C@H](OP(=O)([O-])[O-])[C@@H]3O)[C@@H](O)[C@H]2O)=C1.NC(=O)C1=CC=C[N+]([C@@H]2O[C@H](COP(=O)([O-])OP(=O)([O-])OC[C@H]3O[C@@H](N4C=NC5=C4N=CN=C5N)[C@H](OP(=O)([O-])[O-])[C@@H]3O)[C@@H](O)[C@H]2O)=C1.NC(=O)C1=CC=C[N+]([C@@H]2O[C@H](COP(=O)([O-])OP(=O)([O-])OC[C@H]3O[C@@H](N4C=NC5=C4N=CN=C5N)[C@H](OP(=O)([O-])[O-])[C@@H]3O)[C@@H](O)[C@H]2O)=C1.NC(=O)C1=CC=C[N+]([C@@H]2O[C@H](COP(=O)([O-])OP(=O)([O-])OC[C@H]3O[C@@H](N4C=NC5=C4N=CN=C5N)[C@H](OP(=O)([O-])[O-])[C@@H]3O)[C@@H](O)[C@H]2O)=C1.NC(=O)C1=CC=C[N+]([C@@H]2O[C@H](COP(=O)([O-])OP(=O)([O-])OC[C@H]3O[C@@H](N4C=NC5=C4N=CN=C5N)[C@H](OP(=O)([O-])[O-])[C@@H]3O)[C@@H](O)[C@H]2O)=C1.NC(=O)C1=CC=C[N+]([C@@H]2O[C@H](COP(=O)([O-])OP(=O)([O-])OC[C@H]3O[C@@H](N4C=NC5=C4N=CN=C5N)[C@H](OP(=O)([O-])[O-])[C@@H]3O)[C@@H](O)[C@H]2O)=C1.CC(C)(COP(=O)([O-])OP(=O)([O-])OC[C@H]1O[C@@H](N2C=NC3=C2N=CN=C3N)[C@H](O)[C@@H]1OP(=O)([O-])[O-])[C@@H](O)C(=O)NCCC(=O)NCCS.CC(C)(COP(=O)([O-])OP(=O)([O-])OC[C@H]1O[C@@H](N2C=NC3=C2N=CN=C3N)[C@H](O)[C@@H]1OP(=O)([O-])[O-])[C@@H](O)C(=O)NCCC(=O)NCCS.CC(C)(COP(=O)([O-])OP(=O)([O-])OC[C@H]1O[C@@H](N2C=NC3=C2N=CN=C3N)[C@H](O)[C@@H]1OP(=O)([O-])[O-])[C@@H](O)C(=O)NCCC(=O)NCCS.CC(C)(COP(=O)([O-])OP(=O)([O-])OC[C@H]1O[C@@H](N2C=NC3=C2N=CN=C3N)[C@H](O)[C@@H]1OP(=O)([O-])[O-])[C@@H](O)C(=O)NCCC(=O)NCCS.[H]O[H].[H]O[H].[H]O[H].[H]O[H]
Status: approved, chemically balanced.
Gene Ontology function: GO:0050111 mycocerosate synthase activity
Cross-references: MetaCyc MYCOCEROSATE-SYNTHASE-RXN

Enzymes curated in Swiss-Prot (1 proteins, 1 organisms):
- Mycobacterium bovis (strain ATCC BAA-935 / AF2122/97): mas, Mycocerosic acid synthase (Q02251; experimental; PMID:3880746)

Literature: PMID:3880746, PMID:1527058, PMID:24831705, PMID:15749014
